Nlrp9a (MGI:MGI:2675292)
Organism: Mus musculus
Type: Gene Ontology causal activity model

Annotated activities:
- Nlrp9a acts causally upstream of or within blastocyst development [genetic interaction: PMID 32413845]
- Nlrp9a has no recorded molecular function [no data found: GO_REF:0000015]